ICI 198615
Cavia porcellus, Comparative Toxicogenomics Database, MeSH C054217

Interactions in context:
- ICI 198615 binds to and results in decreased activity of CYSLTR1 protein (PMID 9797038)
- ICI 198615 inhibits the reaction [CYSLTR1 protein results in increased susceptibility to BAY u9773] (PMID 9797038)
- ICI 198615 inhibits the reaction [CYSLTR1 protein results in increased susceptibility to Leukotriene D4] (PMID 9797038)
